Proposed miroestrol biosynthetic pathway in P
Transcriptome analysis of Pueraria candollei var. mirifica for gene discovery in the biosyntheses of isoflavones and miroestrol. Nithiwat Suntichaikamolkul, et al. BMC Plant Biol. 2019;19:581. PMC6933718, F1

Proposed miroestrol biosynthetic pathway in P. mirifica. The heatmap following each gene name indicates the relative differential expression of genes in young leaves, mature leaves, tubers without cortices, and cortices of P. mirifica, respectively. Enzyme abbreviation: PAL; Phenylalanine ammonia-lyase, C4H; Cinnamate 4-monooxygenase, 4CL; Coumarate-CoA ligase, CHS; Chalcone synthase, CHI; Chalcone isomerase, IFS; 2-hydroxyisoflavone synthase, HID; 2-hydroxyisoflavone dehydratase, CGT; C-glycosyltransferase, CYP81E; Cytochrome P450 subfamily 81E, IFR; Isoflavone reductase, PT; Prenyltransferase. Although the assembled unigenes are hypothetical candidate genes, a comparative transcriptome analysis using P. lobata is a promising way to study and identify species-specific and evolutionary conserved pathways involved in the highly complex biosynthesis of miroestrol
